Possible Homo sapiens genes, matched automatically to the figure's text: LIF, CNTF, RGMA, RHOA, RAC1, STAT3, OLIG2, S1PR1, GSPT1, MMP9, MMP2, CCL2, CXCL1
Possible Mus musculus genes, matched automatically to the figure's text: Lif, Cntf, Rgma, Rhoa, Rac1, Stat3, Olig2, Gspt1, Mmp9, Mmp2, Ccl2, Cxcl1

Caption: Chemicals and molecules that activate astrocytes and their upstream and downstream signaling pathways. (A) JAK-STAT3 signaling pathway. (B) Notch-Olig2 signaling pathway. (C) S1PR1 signaling pathway. (D) TGF-β-SMAD signaling pathway. (E) Rac1-GSPT1 signaling pathway. (F) JNK signaling pathway. LIF, leukemia inhibitory factor; CNTF, ciliary neurotrophic factor; ET-1, endothelin-1; ROCK, rho associated kinase; GSPT1, G1 to S phase transition 1; JNK, C-Jun N-terminal kinase; MMP2/9, matrix metalloproteinase-2/9.
Paper: The role of astrocytes in neuropathic pain. Tong Cheng, et al. Front Mol Neurosci. 2022;15:1007889. PMC9530148, F3
Pathway figure: Astrocytes in neuropathic pain
